LMNA Reduced Acquired Resistance to Erlotinib in NSCLC by Reversing the Epithelial–Mesenchymal Transition via the FGFR/MAPK/c-fos Signaling Pathway
LMNA Reduced Acquired Resistance to Erlotinib in NSCLC by Reversing the Epithelial–Mesenchymal Transition via the FGFR/MAPK/c-fos Signaling Pathway. Chunsheng Hu, et al. Int J Mol Sci. 2022 Nov;23(21):13237. PMC9658955, F8

Graphic abstract of molecular mechanisms of laminA/C-regulated EMT promoting acquired resistance to erlotinib in NSCLC. LaminA/C inhibited the phosphorylation of AKT and FGFR to prevent cell proliferation of erlotinib-resistant cells. Meanwhile, laminA/C decreased ERK1/2 and c-fos activation and decreased vimentin and ZEB1 expressions, resulting in reversing of the process of EMT and improving of erlotinib sensitivity in NSCLC with EGFR mutation. By Figdraw (www.figdraw.com).

Text mining of the figure suggests these Homo sapiens genes: EGFR, EGF, ZEB1
